MNXR160276: Phosphatidate phosphatase(14:0/18:2(9Z,12Z))

Reaction: 1,2-Diacyl-sn-glycerol(14:0/18:2(9Z,12Z)) (MNXM1091504) + phosphate (MNXM9) = 1-tetradecanoyl-2-9,12-octadecadienoyl-sn-glycerol-3-phosphate (MNXM1093518) + H2O (WATER)
Not balanced or not checked.
Compounds:
- 1,2-Diacyl-sn-glycerol(14:0/18:2(9Z,12Z)) (MNXM1091504; biggM:12dgr140182n6)
- phosphate (MNXM9; chebi:43474), HO4P, charge -2, SMILES [H]OP(=O)([O-])[O-]
- 1-tetradecanoyl-2-9,12-octadecadienoyl-sn-glycerol-3-phosphate (MNXM1093518; biggM:pa140182n6)
- H2O (WATER; mnx:WATER), H2O, charge 0, SMILES [H]O[H]

The same reaction in each source database:
- BiGG PAPA_MYRS_LNA_c (Phosphatidate phosphatase(14:0/18:2(9Z,12Z))): Phosphate + 1,2-Diacyl-sn-glycerol(14:0/18:2(9Z,12Z)) = H2O H2O + 1-tetradecanoyl-2-9,12-octadecadienoyl-sn-glycerol-3-phosphate
